A KEGG ortholog group

## Functional classification
  KEGG Orthology (KO) > Not Included in Pathway or Brite > Unclassified: metabolism > Enzymes with EC numbers
  Enzymes > 1. Oxidoreductases > 1.1  Acting on the CH-OH group of donors > 1.1.5  With a quinone or similar compound as acceptor > 1.1.5.14  fructose 5-dehydrogenase

Name of this ortholog: fructose 5-dehydrogenase large subunit
KEGG ortholog K23273
Symbol: fdhL
EC: 1.1.5.14

## Cross-references
  COG: COG2303
  GO: 0047904

## References
  Kawai S et al. Heterologous overexpression and characterization of a flavoprotein-cytochrome c complex fructose dehydrogenase of Gluconobacter japonicus NBRC3260. Appl Environ Microbiol 79:1654-60 (2013) doi:10.1128/AEM.03152-12
